Organism: Bacteroides ovatus

Member: Endo-1,4-beta-xylanase A, gene xylI, UniProt P49942, EC 3.2.1.8
  Endohydrolysis of (1->4)-beta-D-xylosidic linkages in xylans.

Pathway: xylan degradation (glycan degradation) in Bacteroides ovatus.
